Automatic matches of the figure's words to Homo sapiens gene names (unchecked): PIK3CA, PIK3CB, PIK3CD, PIK3CG, PIK3R3, PIK3R4, PIK3R5, PIK3R6, PIK3R1, PIK3R2, AKT1, AKT2, AKT3, IRS1, EPHB2, MAPK1, MAPK3, PDGFB, PRRT2, PRKCA, PRKCB, PRKCD, PRKCE, PRKCG, PRKCH, PRKCI, PRKCQ, PRKCZ, PRKD3, PDGFRB, PDGFRA

Caption: Schematic diagram of the role of IRS-1 under normal conditions and PDGF-BB stimulation. (A) Mechanistic map of insulin action through the PI3K and ERK signaling pathways. (B) Diagram of the role of PKC/IRS-1/ERK signaling pathway in PDGF-BB-induced PASMCs proliferation and migration. Full line arrow: direct interaction; dashed line arrow: indirect interaction
Paper: Role of insulin signaling dysregulation in pulmonary vascular remodeling in rats with monocrotaline-induced pulmonary arterial hypertension. Gufeng Gao, et al. Front Cardiovasc Med. 2025;12(NA). PMC11973325, F9
Pathway figure: Role of IRS-1 under normal conditions and PDGF-BB stimulation
